Data on one enzyme class from the literature (BRENDA)
Reaction: [protein]-Npi-phospho-L-histidine + L-sorbose[side 1] = [protein]-L-histidine + L-sorbose 1-phosphate[side 2]

Yebra, M.; Veyrat, A.; Santos, M.; Perez-Martínez, G. Genetics of L-sorbose transport and metabolism in Lactobacillus casei (2000), J. Bacteriol., 182, 155-163.
Organisms: Lacticaseibacillus casei, Lacticaseibacillus casei ATCC 393
Natural substrates and products: [protein]-Npi-phospho-L-histidine + L-sorbose[side 1] -> [protein]-L-histidine + L-sorbose 1-phosphate[side 2] [Lacticaseibacillus casei, Lacticaseibacillus casei ATCC 393]
Localisation: membrane [Lacticaseibacillus casei]
Subunits: x * 14985, domain EIIASor, calculated from amino acid sequence [Lacticaseibacillus casei]; x * 18304, domain EIIBSor, calculated from amino acid sequence [Lacticaseibacillus casei]; x * 29002, domain EIICSor, calculated from amino acid sequence [Lacticaseibacillus casei]; x * 30788, domain EIIDSor, calculated from amino acid sequence [Lacticaseibacillus casei]
Molecular weight: 14985 Da (x * 14985, domain EIIASor, calculated from amino acid sequence) [Lacticaseibacillus casei]; 18304 Da (x * 18304, domain EIIBSor, calculated from amino acid sequence) [Lacticaseibacillus casei]; 29002 Da (x * 29002, domain EIICSor, calculated from amino acid sequence) [Lacticaseibacillus casei]; 30788 Da (x * 30788, domain EIIDSor, calculated from amino acid sequence) [Lacticaseibacillus casei]

Wehmeier, U.; Wöhrl, B.; Lengeler, J. Molecular analysis of the phosphoenolpyruvate-dependent l-sorbose: phosphotransferase system from Klebsiella pneumoniae and of its multidomain structure (1995), Mol. Gen. Genet., 246, 610-618.
Organisms: Klebsiella pneumoniae, Klebsiella pneumoniae KAY2026
Natural substrates and products: [protein]-Npi-phospho-L-histidine + L-sorbose[side 1] -> [protein]-L-histidine + L-sorbose 1-phosphate[side 2] [Klebsiella pneumoniae, Klebsiella pneumoniae KAY2026]
Substrates and products: the sorbose PTS is also a transport system for D-fructose [Klebsiella pneumoniae, Klebsiella pneumoniae KAY2026]
Localisation: membrane [Klebsiella pneumoniae]
Subunits: x * 14500, domain EIIASor, SDS-PAGE [Klebsiella pneumoniae]; x * 14509, domain EIIASor, calculated from amino acid sequence [Klebsiella pneumoniae]; x * 18457, domain EIIBSor, calculated from amino acid sequence [Klebsiella pneumoniae]; x * 19000, domain EIIBSor, SDS-PAGE [Klebsiella pneumoniae]; x * 25000, domain EIICSor, SDS-PAGE [Klebsiella pneumoniae]; x * 27000, domain EIIDSor, SDS-PAGE [Klebsiella pneumoniae]; x * 27876, domain EIICSor, calculated from amino acid sequence [Klebsiella pneumoniae]; x * 29370, domain EIIDSor, calculated from amino acid sequence [Klebsiella pneumoniae]
Molecular weight: 14500 Da (x * 14500, domain EIIASor, SDS-PAGE) [Klebsiella pneumoniae]; 14509 Da (x * 14509, domain EIIASor, calculated from amino acid sequence) [Klebsiella pneumoniae]; 18457 Da (x * 18457, domain EIIBSor, calculated from amino acid sequence) [Klebsiella pneumoniae]; 19000 Da (x * 19000, domain EIIBSor, SDS-PAGE) [Klebsiella pneumoniae]; 25000 Da (x * 25000, domain EIICSor, SDS-PAGE) [Klebsiella pneumoniae]; 27000 Da (x * 27000, domain EIIDSor, SDS-PAGE) [Klebsiella pneumoniae]; 27876 Da (x * 27876, domain EIICSor, calculated from amino acid sequence) [Klebsiella pneumoniae]; 29370 Da (x * 29370, domain EIIDSor, calculated from amino acid sequence) [Klebsiella pneumoniae]

Enzyme: EC 2.7.1.206: protein-Npi-phosphohistidine-L-sorbose phosphotransferase.
Class: Transferases > Transferring phosphorus-containing groups > Phosphotransferases with an alcohol group as acceptor
Synonyms: EIIASor, EIIBSor, EIICSor, EIIDSor, EIISor, L-sorbose PTS, L-sorbose PTS EII, L-sorbose PTS permease, L-sorbose-specific enzyme II, sor ABCD, sorABFM, sorFBAM
KEGG pathways: Fructose and mannose metabolism
Yebra 2000, Protein: sorA (Q9RGG5), sorB (Q9RGG4), sorC (Q9RGG3), sorD (Q9RGG2) (EIIASor and EEIBSor and EIICSor and EIIDSor) [Lacticaseibacillus casei, Lacticaseibacillus casei ATCC 393]
Yebra 2000, Names used: EIIASor (domain) [Lacticaseibacillus casei]; EIIBSor (domain) [Lacticaseibacillus casei]; EIICSor (domain) [Lacticaseibacillus casei]; EIIDSor (domain) [Lacticaseibacillus casei]; L-sorbose PTS EII [Lacticaseibacillus casei]; L-sorbose-specific enzyme II [Lacticaseibacillus casei]; sor ABCD [Lacticaseibacillus casei]
Wehmeier 1995, Names used: EIIASor (domain) [Klebsiella pneumoniae]; EIIBSor (domain) [Klebsiella pneumoniae]; EIICSor (domain) [Klebsiella pneumoniae]; EIIDSor (domain) [Klebsiella pneumoniae]; L-sorbose PTS [Klebsiella pneumoniae]; sorFBAM [Klebsiella pneumoniae]